Udenafil Predicted Metabolism Pathway (SMP0174736, PW176414)

Organism: Homo sapiens
Category: Metabolic

Description:
Metabolites of Udenafil are predicted with biotransformer.

Proteins:
Cytochrome P450 3A4 (CYP3A4, P08684)

Compounds and other labels in the diagram:
Liver; Udenafil

References:
PMID 35536252, PMID 11181494, PMID 3460094, PMID 3267210